ketosteroid,NADPH:oxygen oxidoreductase (20-hydroxylating, ester-producing/20-hydroxylating, side-chain cleaving/17-hydroxylating, lactonizing)
KEGG reaction R02210

Equation
Progesterone + Oxygen + NADPH + H+ <=> Testosterone acetate + NADP+ + H2O

Compounds
- H2O (C00001, H2O)
- NADPH (C00005, C21H30N7O17P3)
- NADP+ (C00006, C21H29N7O17P3)
- Oxygen (C00007, O2)
- H+ (C00080, H)
- Progesterone (C00410, C21H30O2)
- Testosterone acetate (C03027, C21H30O3)

Substrate-product pairs
- NADPH / NADP+ (RC00001)
- Progesterone / Testosterone acetate (RC00140)

Enzymes
- ketosteroid monooxygenase (EC 1.14.13.54)

Cross-references
- RHEA: 11703
